Pathway figure: KIT mutant GISTs have enrichment for KEGG cell cycle pathway (p = 0.0007) and spliceosome pathway (p = 0.0008) using STRING v10 clustering of significantly somatic mutated genes (p < 0.003)
Paper: Genomic aberrations in cell cycle genes predict progression of KIT-mutant gastrointestinal stromal tumors (GISTs). Michael C. Heinrich, et al. Clin Sarcoma Res. 2019;9:3. PMC6399846, Fig. 2
Possible Homo sapiens genes, matched automatically to the figure's text: NRG1, USF1, HECW1, ETS1, QRICH2, SPDYE1, TP53, TCOF1, EDAR, JUN, CDC27, RB1, FBXO2, KIT, CUL1, CLINT1, AAAS, MSH3, FRG1, SF3A2, U2AF2, CLK1, RBMX, RBMXL3

Caption: KIT mutant GISTs have enrichment for KEGG cell cycle pathway (p = 0.0007) and spliceosome pathway (p = 0.0008) using STRING v10 clustering of significantly somatic mutated genes (p < 0.003). The left cluster represents the cell cycle genes CDC27, CUL1, TP53, RB1 and closely related mutated genes. The cluster on the right represents genes involved in spliceosome regulation, SF3A2, U2AF2, RBMX and other closely related genes
